OR1D2 (olfactory receptor, family 1, subfamily D, member 2)
Signalling relations curated in SPIKE. Organism: Homo sapiens.

- Member of: Olfactory receptors-F1 (family)
- Interacts with: MPDZ [PMID 19909339]